Organism: Pseudomonas aeruginosa PAO1
Location: Unknown
General function: metabolic process, cellular response to oxygen levels, cellular response to oxygen levels
Specific function: transcription regulatory region DNA binding, catalytic activity, protein binding

Protein: cupA gene regulator A, CgrA (cgrA, PA2127)